Relations of Homo sapiens ACP1 in Comparative Toxicogenomics Database, through Pathway Commons
Gene-to-gene relations here were derived automatically, often by joining two papers through a shared chemical. They need not mean that one gene acts on the other.

ACP1 controls consumption of 4-nitrophenyl phosphate [PMID 24287560].
ACP1 has its expression controlled by FGF2 [PMID 37664457].
ACP1 has its state changed by ABCB1 [PMID 25728017, 28903495]; ALAD [PMID 16341691, 19515364, 20510440, 28903495, 30025905, 30081045]; ALDH2 [PMID 28212632, 28903495]; AQP7 [PMID 11972053, 32406909]; AQP9 [PMID 11972053, 19341753, 32406909]; AS3MT [PMID 28537708, 32406909]; BACH1 [PMID 28903495, 36096218]; CTSL [PMID 23968587, 32406909]; GCLM [PMID 25728017, 28903495]; GSTO1 [PMID 16930657, 32406909]; GSTT1 [PMID 25728017, 28903495]; HECTD4 [PMID 28212632, 28903495]; MT2A [PMID 22005883, 28903495]; MYL2 [PMID 28212632, 28903495]; PNP [PMID 12928150, 19248796, 32406909]; SLC11A2 [PMID 25483413, 28903495]; SLC4A7 [PMID 17687451, 28903495]; SLCO1B1 [PMID 16479312, 32406909]; STIM1 [PMID 24953315, 28903495]; TRPC1 [PMID 24953315, 28903495]; VDR [PMID 19515364, 20692022, 23433214, 28903495].
ACP1 is affected by 1-chloro-2,4-dinitrobenzene; 2,2',4,4'-Tetrabromodiphenyl ether [PMID 31675489]; 2,4-dibromophenyl 2,4,6-tribromophenyl ether [PMID 31675489]; 3,3',5,5'-tetrabromobisphenol A [PMID 31675489]; FR900359 [PMID 37730182]; Gold [PMID 25523186]; Lactic Acid [PMID 30851411]; Selenium [PMID 19244175]; Thiazolidines analog [PMID 24287560]; Vitamin E [PMID 19244175]; aflatoxin B1 [PMID 27153756]; all-trans-retinoic acid [PMID 21934132, 33167477]; alpha phellandrene [PMID 25075043]; aminoglutethimide [PMID 26102013]; aristolochic acid A [PMID 33212167]; arsenite(3-) [PMID 32406909]; benzo[a]pyrene [PMID 27901495]; benzoic acid [PMID 24287560]; bisphenol A [PMID 31601247, 31675489, 34186270, 37567409]; butanal [PMID 26079696]; chloropicrin [PMID 26352163, 28476498]; decabromodiphenyl ether [PMID 31675489]; dicrotophos [PMID 28302478]; ivermectin [PMID 32959892]; lead(0) [PMID 28903495].
ACP1 is affected by nickel atom [PMID 24768652, 25583101]; ozone [PMID 35430440]; pentanal [PMID 26079696]; perfluorohexanesulfonic acid [PMID 25812627]; perfluorooctane-1-sulfonic acid [PMID 25812627]; perfluorooctanoic acid [PMID 22609092, 25812627]; sodium nitrite [PMID 26231821]; sunitinib [PMID 31533062]; tebufenpyrad [PMID 33512557]; valproic acid [PMID 17963808, 25979313, 29154799]; vorinostat [PMID 20543569].
ACP1 is in a complex with G3BP1.